Possible Homo sapiens genes, matched automatically to the figure's text: CHRM4, KDR, CHRM3, NOS2, CHRM2, NOS3, CHRM1, NR3C1, AR, PGR, PIM1, EGFR, PTOS2, RXRA

Caption: A link is created between a target and a pathway if the pathway is lighted at the target, where blue, green and red nodes represent compounds, targets and pathways, respectively. The information of pathways is obtained by mapping the target proteins to the KEGG pathway database.
Paper: A Methodology for Cancer Therapeutics by Systems Pharmacology-Based Analysis: A Case Study on Breast Cancer-Related Traditional Chinese Medicines. Yan Li, et al. PLoS One. 2017;12(1):e0169363. PMC5222515, Fig 5
Pathway figure: Methodology for Cancer Therapeutics by Systems Pharmacology-Based Analysis: A Case Study on Breast Cancer-Related Traditional Chinese Medicines
